Organism: Homo sapiens
Location: Cytoplasm; Cytoplasmic vesicle; Early endosome
General function: Involved in signal transduction
Specific function: Potential Ras effector protein. May function as a guanine nucleotide exchange (GEF), by exchanging bound GDP for free GTP
Domains: VPS9 (PF02204)

Associated metabolites
Guanosine triphosphate; Guanosine diphosphate; Guanosine monophosphate

Gene Ontology
Function: binding; protein binding
Process: signal transduction; regulation of cellular process; regulation of biological process; biological regulation

References
PMID 14702039, PMID 15489334, PMID 12508121, PMID 11733506, PMID 12972505, PMID 18486601

Protein: Ras and Rab interactor 3 (gene RIN3, UniProt Q8TB24, HMDBP08558, locus 14q32.12); also called Ras interaction/interference protein 3